Serine/threonine-protein phosphatase PP1-alpha catalytic subunit (PPP1CA, UniProt P62136)

Organism: Homo sapiens
EC: 3.1.3.16

Reactions catalysed:
Ethylene-responsive transcription factor ESR1 + Phosphate => Ethylene-responsive transcription factor ESR1
Cyclic AMP-responsive element-binding protein 1 + Phosphate => Cyclic AMP-responsive element-binding protein 1

Regulation:
Serine/threonine-protein phosphatase PP1-alpha catalytic subunit activates (+) Nitric-oxide synthase, brain

Function:
Protein phosphatase that associates with over 200 regulatory proteins to form highly specific holoenzymes which dephosphorylate hundreds of biological targets. Protein phosphatase 1 (PP1) is essential for cell division, and participates in the regulation of glycogen metabolism, muscle contractility and protein synthesis. Involved in regulation of ionic conductances and long-term synaptic plasticity. May play an important role in dephosphorylating substrates such as the postsynaptic density-associated Ca(2+)/calmodulin dependent protein kinase II. Component of the PTW/PP1 phosphatase complex, which plays a role in the control of chromatin structure and cell cycle progression during the transition from mitosis into interphase. Regulates NEK2 function in terms of kinase activity and centrosome number and splitting, both in the presence and absence of radiation-induced DNA damage. Regulator of neural tube and optic fissure closure, and enteric neural crest cell (ENCCs) migration during development.